Curated chemical-gene interactions, Comparative Toxicogenomics Database
Organism: Oryctolagus cuniculus

Effects on cell and tissue processes:
- the compound results in decreased respiratory electron transport chain, in Kidney Tubules, Proximal, Cells, Cultured, Mitochondria (PMID 25926417)

Compound: Gentian Violet (MeSH D005840)
